CERS1 (Ceramide synthase 1, P27544), Homo sapiens
=================================================

Lipid metabolism enzyme curated in SwissLipids (SLP:000000698). Curated reactions: 7.

1. octadecanoyl-CoA + sphinganine => CoA + H+ + N-(octadecanoyl)-sphinganine (RHEA:36548)
2. hexadecasphinganine + octadecanoyl-CoA => N-(octadecanoyl)-hexadecasphinganine + CoA + H+ (RHEA:43045)
3. hexacosanoyl-CoA + octadecasphinganine => H+ + N-(hexacosanoyl)-sphinganine + CoA (RHEA:33352)
4. tetracosanoyl-CoA + octadecasphinganine => H+ + N-(tetracosanoyl)-sphinganine + CoA (RHEA:33592)
5. octadecanoyl-CoA + sphinga-4E,14Z-dienine => CoA + H(+) + N-octadecanoyl-sphinga-4E,14Z-dienine (RHEA:63921)
6. sphing-4-enine + octadecanoyl-CoA => CoA + H+ + N-(octadecanoyl)-sphing-4-enine (RHEA:36692)
7. 4-hydroxysphinganine + octadecanoyl-CoA => CoA + H(+) + N-(octadecanoyl)-4-hydroxysphinganine (RHEA:64001)